BioModels BIOMD0000000075: Xu2003 - Phosphoinositide turnover

Organism: Mus musculus
Publication: PMID 12771127
Annotated as: KEGG map04070, GO:0046488

Xu2003 - Phosphoinositide turnover
The model reproduces the percentage change of PIP_PM, PIP2_PM and IP3_Cyt as depicted in Figure 1 of the paper. The model also contains the equations for the analysis of PH-GFP experiments, however the initial value of PH_GFP has been set to zero to more accurately reproduce Figure 1. The units of cytosolic species are given in molecules/um^3. In order to convert them to uM, divide the concentration by 602. For the analysis of PH_GFP experiments, one should plug in the values of PH_GFP, IP3_PHGFP and PIP2_PHGFP from Table AI in the appendix. The model was successfully tested on MathSBML.
This model has been generated by VCell
This model is described in the article:
Kinetic analysis of receptor-activated phosphoinositide turnover.
Xu C, Watras J, Loew LM.
J. Cell Biol. 2003 May; 161(4): 779-791
Abstract:
We studied the bradykinin-induced changes in phosphoinositide composition of N1E-115 neuroblastoma cells using a combination of biochemistry, microscope imaging, and mathematical modeling. Phosphatidylinositol-4,5-bisphosphate (PIP2) decreased over the first 30 s, and then recovered over the following 2-3 min. However, the rate and amount of inositol-1,4,5-trisphosphate (InsP3) production were much greater than the rate or amount of PIP2 decline. A mathematical model of phosphoinositide turnover based on this data predicted that PIP2 synthesis is also stimulated by bradykinin, causing an early transient increase in its concentration. This was subsequently confirmed experimentally. Then, we used single-cell microscopy to further examine phosphoinositide turnover by following the translocation of the pleckstrin homology domain of PLCdelta1 fused to green fluorescent protein (PH-GFP). The observed time course could be simulated by incorporating binding of PIP2 and InsP3 to PH-GFP into the model that had been used to analyze the biochemistry. Furthermore, this analysis could help to resolve a controversy over whether the translocation of PH-GFP from membrane to cytosol is due to a decrease in PIP2 on the membrane or an increase in InsP3 in cytosol; by computationally clamping the concentrations of each of these compounds, the model shows how both contribute to the dynamics of probe translocation.

Compartments: Extracellular (size 0.277778) GO:0005576; PM (size 0.555556) GO:0005886; Cytosol (size 1) GO:0005622; NM (size 0.111111) GO:0031965; Nucleus (size 0.111111) GO:0005634

Species
- PIP2_PHGFP_PM: in PM; initial 0; CHEBI:18348; InterPro IPR011584; InterPro IPR001849
- PH_GFP_Cyt: in Cytosol; initial 0; InterPro IPR001849; InterPro IPR011584
- PI_PM: in PM; initial 142857; CHEBI:28874
- stim_PM: in PM; initial 1; fixed
- IP3_PHGFP_Cyt: in Cytosol; initial 0; InterPro IPR001849; CHEBI:16595; InterPro IPR011584
- PIP2_PM: in PM; initial 4000; CHEBI:18348
- PIP_PM: in PM; initial 2857; CHEBI:26034
- DAG_PM: in PM; initial 2000; CHEBI:18035
- hv_Cytosol: in Cytosol; initial 0; fixed; CHEBI:30212
- IP3X_Cytosol: in Cytosol; initial 0; fixed; CHEBI:16595
- PLC_PM: in PM; initial 100; UniProt Q8K4S1 Plce1
- PLC_act_PM: in PM; initial 0; UniProt Q8K4S1 Plce1; EC 3.1.4.11
- IP3_Cyt: in Cytosol; initial 96.32; CHEBI:16595

Reactions
1. PIPSyn: PI_PM <=> PIP_PM
   rate = PM * Function_for_PIPSyn(PI_PM, Ratebasal_PIPsyn_PIPSyn, Ratestim_PIPsyn_PIPSyn)
2. PIP2_hyd: PIP2_PM <=> DAG_PM + IP3_Cyt
   modifier: PLC_act_PM (raises the rate)
   rate = Function_for_PIP2_hyd(PIP2_PM, PLC_act_PM, PM, k_PIP2hyd)
   with k_PIP2hyd = 2.4
3. PLCact: PLC_PM <=> PLC_act_PM
   modifier: stim_PM
   rate = PM * Function_for_PLCact(KfPLCact, PLC_PM, PLC_act_PM, krPLCact, signal_PLCact, stim_PM)
   with KfPLCact = 0.0005, krPLCact = 0.1
4. PIP2_PH_hyd: PIP2_PHGFP_PM <=> PH_GFP_Cyt + IP3_Cyt + DAG_PM
   modifier: PLC_act_PM
   rate = Function_for_PIP2_PH_hyd(PIP2_PHGFP_PM, PLC_act_PM, PM, k_PIP2PHhyd)
   with k_PIP2PHhyd = 0
5. PIP2_PH: PH_GFP_Cyt + PIP2_PM <=> PIP2_PHGFP_PM
   rate = Function_for_PIP2_PH(PH_GFP_Cyt, PIP2_PHGFP_PM, PIP2_PM, PM, kf_PIP2PH_PIP2_PH, kr_PIP2PH_PIP2_PH)
6. IP3deg: IP3_Cyt => (nothing)
   rate = Cytosol * Function_for_IP3deg(IP3_Cyt, IP3_basal, KMOLE, kIP3deg)
   with IP3_basal = 0.16, kIP3deg = 0.08
7. PIP2Syn: PIP_PM <=> PIP2_PM
   rate = PM * Function_for_PIP2Syn(PIP_PM, Rate_PIP2SynStim_PIP2Syn, Rate_PIP2Synbasal_PIP2Syn)
8. IP3-PHGFP: IP3_Cyt + PH_GFP_Cyt <=> IP3_PHGFP_Cyt
   rate = Cytosol * Function_for_IP3_PHGFP(IP3_Cyt, IP3_PHGFP_Cyt, KMOLE, PH_GFP_Cyt, kf_IP3PH_IP3_PHGFP, kr_IP3PH_IP3_PHGFP)

Rules and equations
- Rate_PIP2SynStim_PIP2Syn = {kStimSynPIP2_PIP2Syn * exp(-(time + -tauPIP2syn_PIP2Syn) * 1 / PIP2syndecay_PIP2Syn) if time > tauPIP2syn_PIP2Syn; otherwise 0}
- signal_PLCact = {exp(-(time + -tau0_PLCact) * 1 / stimdecay_PLCact) if time > tau0_PLCact; otherwise 0}
- Rate_PIP2Synbasal_PIP2Syn = {0.581 * kBasalSynPIP2_PIP2Syn * (-1 + exp((PIP2_basal_PIP2Syn + -PIP2_PM) * 1 / PIP2_basal_PIP2Syn)) if PIP2_PM < PIP2_basal_PIP2Syn; otherwise 0}
- kr_PIP2PH_PIP2_PH = kf_PIP2PH_PIP2_PH * KdPIP2PH_PIP2_PH
- kr_IP3PH_IP3_PHGFP = kf_IP3PH_IP3_PHGFP * KdIP3PH_IP3_PHGFP
- Ratestim_PIPsyn_PIPSyn = {kStimSynPIP_PIPSyn * exp(-(time + -tauPIPsyn_PIPSyn) * 1 / PIPsyndecay_PIPSyn) if time > tauPIPsyn_PIPSyn; otherwise 0}
- Ratebasal_PIPsyn_PIPSyn = {0.581 * kBasalSynPIP_PIPSyn * (-1 + exp((PIP_basal_PIPSyn + -PIP_PM) * 1 / PIP_basal_PIPSyn)) if PIP_PM < PIP_basal_PIPSyn; otherwise 0}

Functions
- Function_for_PIPSyn(PI_PM, Ratebasal_PIPsyn_PIPSyn, Ratestim_PIPsyn_PIPSyn) = (Ratebasal_PIPsyn_PIPSyn + Ratestim_PIPsyn_PIPSyn) * PI_PM
- Function_for_PLCact(KfPLCact, PLC_PM, PLC_act_PM, krPLCact, signal_PLCact, stim_PM) = KfPLCact * PLC_PM * stim_PM * signal_PLCact + -krPLCact * PLC_act_PM
- Function_for_IP3_PHGFP(IP3_Cyt, IP3_PHGFP_Cyt, KMOLE, PH_GFP_Cyt, kf_IP3PH_IP3_PHGFP, kr_IP3PH_IP3_PHGFP) = (kf_IP3PH_IP3_PHGFP * 0.00166113 * IP3_Cyt * 0.00166113 * PH_GFP_Cyt + -kr_IP3PH_IP3_PHGFP * 0.00166113 * IP3_PHGFP_Cyt) * 1 * 1 / KMOLE
- Function_for_PIP2_PH(PH_GFP_Cyt, PIP2_PHGFP_PM, PIP2_PM, PM, kf_PIP2PH_PIP2_PH, kr_PIP2PH_PIP2_PH) = (kf_PIP2PH_PIP2_PH * 0.00166113 * PH_GFP_Cyt * PIP2_PM + -kr_PIP2PH_PIP2_PH * PIP2_PHGFP_PM) * PM
- Function_for_PIP2_PH_hyd(PIP2_PHGFP_PM, PLC_act_PM, PM, k_PIP2PHhyd) = k_PIP2PHhyd * PLC_act_PM * PIP2_PHGFP_PM * PM
- Function_for_IP3deg(IP3_Cyt, IP3_basal, KMOLE, kIP3deg) = kIP3deg * (0.00166113 * IP3_Cyt + -IP3_basal) * 1 * 1 / KMOLE
- Function_for_PIP2Syn(PIP_PM, Rate_PIP2SynStim_PIP2Syn, Rate_PIP2Synbasal_PIP2Syn) = (Rate_PIP2Synbasal_PIP2Syn + Rate_PIP2SynStim_PIP2Syn) * PIP_PM
- Function_for_PIP2_hyd(PIP2_PM, PLC_act_PM, PM, k_PIP2hyd) = k_PIP2hyd * PIP2_PM * PLC_act_PM * PM

Parameters
KMOLE = 0.00166113 aAvogadro; PIP_basal_PIPSyn = 2857 #/Mm²; kBasalSynPIP_PIPSyn = 0.0055 1/s; kStimSynPIP_PIPSyn = 0.019 1/s; tauPIPsyn_PIPSyn = 0.05 s; PIPsyndecay_PIPSyn = 1 s; tau0_PLCact = 0.05 s; stimdecay_PLCact = 1 s; kf_PIP2PH_PIP2_PH = 0.12 µl/(mol*s); KdPIP2PH_PIP2_PH = 2 µmol/l; kStimSynPIP2_PIP2Syn = 0.92 1/s; tauPIP2syn_PIP2Syn = 0.05 s
PIP2syndecay_PIP2Syn = 1 s; PIP2_basal_PIP2Syn = 4000 #/Mm²; kBasalSynPIP2_PIP2Syn = 0.048 1/s; kf_IP3PH_IP3_PHGFP = 10 µl/(mol*s); KdIP3PH_IP3_PHGFP = 2 µmol/l